Reaction: L-Histidine <-> L-Histidine (SABIO-RK)

Homo sapiens: enzyme, SLC3A2 (P08195), asur4 (O13020). Source: Amino-acid transport by heterodimers of 4F2hc/CD98 and members of a permease family (PMID 9751058).
  - L-Histidine => L-Histidine; recombinant; pH 7.4, 22 °C; Km(L-Histidine) 3.5e-05 M, concentration(L-Histidine) 0.0001 M
Homo sapiens: enzyme, SLC7A5 (Q01650), SLC3A2 (P08195). Source: Human L-type amino acid transporter 1 (LAT1): characterization of function and expression in tumor cell lines (PMID 11557028).
  - L-Histidine => L-Histidine; tissue teratocarcinoma cell; rate law Michaelis-Menten; recombinant; pH 7.4; concentration(L-Histidine) 1e-06 to 0.0003 M, Km(L-Histidine) 1.27e-05 M
Mus musculus: enzyme, Slc7a8 (Q9QXW9). Source: LAT2, a new basolateral 4F2hc/CD98-associated amino acid transporter of kidney and intestine (PMID 10574970).
  - L-Histidine => L-Histidine; rate law Michaelis-Menten; recombinant; pH 7.5, 22 °C; Km(L-Histidine) 0.000294 M, concentration(L-Histidine) 0 to 0.0001 M
Rattus norvegicus: enzyme, Slc7a8 (Q9WVR6), Slc3a2 (Q794F9), Slc7a8 (Q9WVR6). Source: Identification and functional characterization of a Na+-independent neutral amino acid transporter with broad substrate selectivity (PMID 10391916).
  - L-Histidine => L-Histidine; tissue small intestine; rate law Michaelis-Menten; recombinant; pH 7.4; Km(L-Histidine) 0.000181 M, concentration(L-Histidine) 3e-06 to 0.003 M